UBXN8 (Homo sapiens): relations recorded in Comparative Toxicogenomics Database

UBXN8 is affected by N(alpha)-methyl-L-tryptophan [PMID 31054353]; acrylamide [PMID 32763439]; all-trans-retinoic acid [PMID 23724009]; aristolochic acid A [PMID 33212167]; benzo[a]pyrene [PMID 26238291, 27901495]; dicrotophos [PMID 28302478]; hydrogen peroxide [PMID 20044591]; methylarsonous acid [PMID 23487506]; paracetamol [PMID 29067470, 33387578]; phenobarbital [PMID 19159669]; silicon dioxide [PMID 25351596]; thapsigargin [PMID 29453283]; trichostatin A [PMID 28542535]; urethane [PMID 28818685]; valproic acid [PMID 17292431, 21427059, 24935251, 25979313, 29154799].